A lipid-related gene of Caenorhabditis elegans (LIPID MAPS Proteome Database).

Catalytic Activity: Palmitoyl-CoA + [protein]-L-cysteine = [protein]-S-palmitoyl-L-cysteine + CoA.
Similarity: Belongs to the DHHC palmitoyltransferase family.
Similarity: Contains 1 DHHC-type zinc finger.
Similarity: Contains DHHC-type zinc finger.
GO function: protein-cysteine S-palmitoyltransferase activity (IEA); zinc ion binding (IEA)
GO component: integral component of membrane (IEA)
Domains: Zinc finger, DHHC-type, palmitoyltransferase

The entry described above is F33D11.12, Protein F33D11.12 (Caenorhabditis elegans).